Olfr476 (MGI:MGI:3030310)
Organism: Mus musculus
Type: Gene Ontology causal activity model

Annotated activities:
- Or5p55 acts causally upstream of or within G protein-coupled receptor signaling pathway [sequence alignment: PMID 14611657]
- Or5p55 acts causally upstream of or within sensory perception of smell [sequence alignment: PMID 14611657]
- Or5p55 has olfactory receptor activity [sequence alignment: PMID 14611657]
Other statements:
- Or5p55 (located in membrane) [sequence alignment: PMID 14611657]